LTBP3 (latent transforming growth factor beta binding protein 3)
Signalling relations curated in SPIKE. Organism: Homo sapiens.

- Interacts with: PRPF40A (IP) [PMID 15231748, 16713569]